Possible Homo sapiens genes, matched automatically to the figure's text: CNP, NPR2, NPR3

Caption: In wild-type (WT) chondrocytes, NPR3 binds CNP thereby promoting its internalization and degradation, and reducing its availability to bind to NPR2 to stimulate the MAPK signaling pathway, whose activation inhibits termination of hypertrophic chondrocytes (HC) and bone formation. In KYLB mice who have a homozygous Tyr209Asn NPR3 mutation, NPR3 is abnormally glycosylated and retained in the ER. The absence of NPR3, and its loss as a decoy receptor for CNP, results in a greater availability of CNP to bind to NPR2, leading to increased MAPK signaling and enhanced survival of hypertrophic chondrocytes, resulting in the lengthening of bones.
Paper: Mice with an N-Ethyl-N-Nitrosourea (ENU) Induced Tyr209Asn Mutation in Natriuretic Peptide Receptor 3 (NPR3) Provide a Model for Kyphosis Associated with Activation of the MAPK Signaling Pathway. Christopher T. Esapa, et al. PLoS One. 2016;11(12):e0167916. PMC5154531, Fig 6
Pathway figure: Mice with an N-Ethyl-N-Nitrosourea (ENU) Induced Tyr209Asn Mutation in Natriuretic Peptide Receptor 3 (NPR3) Provide a Model for Kyphosis Associated with Activation of the MAPK Signaling Pathway
